Malonyl-CoA biosynthesis in Solanum bulbocastanum (Ornamental nightshade)

Class: Lipid metabolism

Sub-pathway: malonyl-CoA from acetyl-CoA
Step 1 of 1: Acetyl-coenzyme A carboxylase carboxyl transferase subunit beta, chloroplastic, gene accD, UniProt Q2MIH8, EC 2.1.3.15
  N(6)-carboxybiotinyl-L-lysyl-[protein] + acetyl-CoA = N(6)-biotinyl-L-lysyl-[protein] + malonyl-CoA [RHEA:54728]
  Cofactors: Zn(2+)
  Location: Plastid, chloroplast stroma
  Function: Component of the acetyl coenzyme A carboxylase (ACC) complex. Biotin carboxylase (BC) catalyzes the carboxylation of biotin on its carrier protein (BCCP) and then the CO(2) group is transferred by the transcarboxylase to acetyl-CoA to form malonyl-CoA.
  Evidence for the pathway: by sequence model
